HexR regulon
Vibrio vulnificus CMCP6, RegPrecise 3

Biological process: Central carbohydrate metabolism
Effector: 2-keto-3-deoxy-6-phosphogluconate
Regulator family: RpiR
Regulator locus tag: VV1_2825
Regulog: HexR - Vibrionales
Regulator type: Transcription factor
Regulation mode: repressor (activator)
Size: 23 genes in 16 operons
Method: comparative genomics reconstruction; positions are relative to the first gene's start codon

Regulated operons:
- gpmM. Site: TGTAGTAAAATTACG at -90 (score 5.2). Genes: gpmM (VV1_1281): 2,3-bisphosphoglycerate-independent phosphoglycerate mutase (EC 5.4.2.1).
- ppc. Sites: TGTAATAAATTTTCA at -175 (score 4.7); TGTAATTTTTTTACG at -28 (score 5). Genes: ppc (VV1_1369): Phosphoenolpyruvate carboxylase (EC 4.1.1.31).
- aceB-aceA. Sites: TGTAATTAAATTACG at -310 (score 5.5); TGTAAGTTAATTAAA at -187 (score 4.4). Genes: aceB (VV1_0450): Malate synthase (EC 2.3.3.9); aceA (VV1_0449): Isocitrate lyase (EC 4.1.3.1).
- pckA. Site: CGTAATTAAATAACC at -239 (score 4.5). Genes: pckA (VV1_0881): Phosphoenolpyruvate carboxykinase [ATP] (EC 4.1.1.49).
- ygaW. Sites: TGTAGTTTAATTACG at -237 (score 5.4); GGTTATTAATTTACA at -154 (score 4.3). Genes: ygaW (VV1_2181): Putative inner membrane protein.
- pepD. Sites: AGAAATTTTATTACA at -331 (score 4.5); GGTAATTAAATTACA at -257 (score 5.4). Genes: pepD (VV1_0333): Aminoacyl-histidine dipeptidase (Peptidase D) (EC 3.4.13.3).
- gltB-gltD. Site: TGTAAATTAATTACA at -504 (score 5.3). Genes: gltB (VV1_0553): Glutamate synthase [NADPH] large chain (EC 1.4.1.13); gltD (VV1_0554): Glutamate synthase [NADPH] small chain (EC 1.4.1.13).
- gapA. Site: TGTAATTTTACTACC at -55 (score 5.1). Genes: gapA (VV1_3140): NAD-dependent glyceraldehyde-3-phosphate dehydrogenase (EC 1.2.1.12).
- nirB-nirD. Sites: TGAAAAAATATTACA at -231 (score 4.6); CGTAATTGATTTACA at -82 (score 4.7). Genes: nirB (VV20370): Nitrite reductase [NAD(P)H] large subunit (EC 1.7.1.4); nirD (VV20369): Nitrite reductase [NAD(P)H] small subunit (EC 1.7.1.4).
- mtlA-mtlD-mtlR. Site: TGTTATTAACTTACA at -260 (score 4.4). Genes: mtlA (VV1_0638): PTS system, mannitol-specific IIC component (EC 2.7.1.69) / PTS system, mannitol-specific IIB component (EC 2.7.1.69) / PTS system, mannitol-specific IIA component (EC 2.7.1.69); mtlD (VV1_0639): Mannitol-1-phosphate 5-dehydrogenase (EC 1.1.1.17); mtlR (VV1_0640): Mannitol operon repressor.
- pntA-pntB-pntB. Site: TGTATTTTAACTACA at -86 (score 5.1). Genes: pntA (VV20317): NAD(P) transhydrogenase alpha subunit (EC 1.6.1.2); pntB (VV20316): NAD(P) transhydrogenase subunit beta (EC 1.6.1.2); pntB (VV20315): NAD(P) transhydrogenase subunit beta (EC 1.6.1.2).
- pgi. Site: TGAAAAAAAATTACA at -141 (score 4.7). Genes: pgi (VV1_1396): Glucose-6-phosphate isomerase (EC 5.3.1.9).
- pflA. Site: TGTAATAAAATAACA at -46 (score 4.9). Genes: pflA (VV1_2095): Pyruvate formate-lyase activating enzyme (EC 1.97.1.4).
- grcA. Site: TGTAGTAAATTTACA at -247 (score 5). Genes: grcA (VV1_0542): Autonomous glycyl radical cofactor.
- ptsG. Site: TGTAATTTTGTTACT at -321 (score 4.5). Genes: ptsG (VV1_2999): PTS system, glucose-specific IIB component (EC 2.7.1.69) / PTS system, glucose-specific IIC component (EC 2.7.1.69).
- tpiA. Site: CGTAGATTTTTTACA at -78 (score 4.4). Genes: tpiA (VV1_1343): Triosephosphate isomerase (EC 5.3.1.1).
